The lectin complement pathway following activation by MBL2 lectin (Human).
GO-CAM causal activity model. Organism: Homo sapiens.
Gene products: C2, C3, C3AR1, C4A, C5, C5AR1, C6, C7, C8A, C8B, C8G, C9, MASP1, MASP2, MBL2

Activities:
1. pattern recognition receptor activity, enabled by MBL2 [direct assay: PMID 9087411]
   occurs in: symbiont cell surface [PMID 22966085]
   part of: complement activation, lectin pathway [PMID 9087411]
   small-molecule activator (+): carbohydrate derivative (located in symbiont cell surface)
   directly positively regulates (+) step 2 (MASP1 serine-type endopeptidase activity) [direct assay: PMID 9087411]
2. serine-type endopeptidase activity, enabled by MASP1 [direct assay: PMID 23386610]
   input: MASP1 [PMID 23386610]
   occurs in: symbiont cell surface [PMID 22966085]
   part of: zymogen activation (part of complement activation, lectin pathway) [PMID 23386610]
   directly positively regulates (+) step 3 (MASP1 serine-type endopeptidase activity) [direct assay: PMID 23386610]
3. serine-type endopeptidase activity, enabled by MASP1 [direct assay: PMID 22691502]
   input: MASP2 [PMID 22691502]
   occurs in: symbiont cell surface [PMID 22966085]
   part of: zymogen activation (part of complement activation, lectin pathway) [PMID 22691502]
   directly positively regulates (+) step 6 (MASP2 serine-type endopeptidase activity) [direct assay: PMID 22691502]; step 4 (MASP2 serine-type endopeptidase activity) [direct assay: PMID 22691502]
4. serine-type endopeptidase activity, enabled by MASP2 [direct assay: PMID 22691502]
   input: C4A [PMID 22691502]
   occurs in: symbiont cell surface [PMID 22966085]
   part of: protein maturation (part of complement activation, lectin pathway) [PMID 22691502]
   directly positively regulates (+) step 5 (C4A antigen binding) [direct assay: PMID 22691502]
5. antigen binding, enabled by C4A [direct assay: PMID 8538770]
   occurs in: symbiont cell surface [PMID 8538770]
   part of: opsonization (part of complement activation, lectin pathway) [PMID 8538770]
   directly positively regulates (+) step 7 (C2 serine-type endopeptidase activity) [direct assay: PMID 8538770]; step 10 (C2 serine-type endopeptidase activity) [direct assay: PMID 8538770]
6. serine-type endopeptidase activity, enabled by MASP2 [direct assay: PMID 22691502]
   input: C2 [PMID 22691502]
   occurs in: symbiont cell surface [PMID 22966085]
   part of: zymogen activation (part of complement activation, lectin pathway) [PMID 22691502]
   directly positively regulates (+) step 7 (C2 serine-type endopeptidase activity) [direct assay: PMID 22691502]
7. serine-type endopeptidase activity, enabled by C2 [direct assay: PMID 17027507, PMID 6906228]
   input: C3 [PMID 17027507, PMID 6906228]
   occurs in: symbiont cell surface [PMID 6602833]
   part of: protein maturation (part of complement activation, lectin pathway) [PMID 6906228]
   directly positively regulates (+) step 9 (C3 antigen binding) [direct assay: PMID 17027507, PMID 6906228]; step 8 (C3 chemokine activity) [direct assay: PMID 17027507, PMID 6906228]
8. chemokine activity, enabled by C3 [direct assay: PMID 5778786]
   input: C3AR1 [PMID 37852260]
   occurs in: extracellular region [PMID 37852260]
   part of: leukocyte chemotaxis (part of complement activation) [PMID 342601]
9. antigen binding, enabled by C3 [direct assay: PMID 3897448]
   occurs in: symbiont cell surface [PMID 3897448]
   part of: opsonization (part of complement activation, lectin pathway) [PMID 3897448]
   directly positively regulates (+) step 10 (C2 serine-type endopeptidase activity) [direct assay: PMID 3897448]
10. serine-type endopeptidase activity, enabled by C2 [direct assay: PMID 18204047]
   input: C5 [PMID 18204047]
   occurs in: symbiont cell surface [PMID 6602833]
   part of: protein maturation (part of activation of membrane attack complex (part of complement activation, lectin pathway)) [PMID 18204047]
   directly positively regulates (+) step 12 (membrane attack complex wide pore channel activity) [direct assay: PMID 18204047]; step 11 (C5 chemokine activity) [direct assay: PMID 18204047]
11. chemokine activity, enabled by C5 [direct assay: PMID 342601]
   input: C5AR1 [PMID 37852260]
   occurs in: extracellular region [PMID 37852260]
   part of: leukocyte chemotaxis (part of complement activation) [PMID 342601]
12. wide pore channel activity, enabled by membrane attack complex (made of C5, C6, C7, C8A, C8B, C8G, C9) [direct assay: PMID 30552328]
   occurs in: other organism cell membrane [PMID 30552328]
   part of: killing of cells of another organism (part of complement activation) [PMID 30552328]
Other statements:
- symbiont cell surface